Reaction: hydrogencarbonate [side 1] + S-glutathionyl-ethacrynic-acid [side 1] + estrone 3-sulfate [side 2] = hydrogencarbonate [side 2] + S-glutathionyl-ethacrynic-acid [side 2] + estrone 3-sulfate [side 1]
Mass and charge balanced. Transport between compartments.
Compounds:
- hydrogencarbonate (MNXM1094693; chebi:17544), CHO3, charge -1, SMILES [H]OC(=O)[O-]
- S-glutathionyl-ethacrynic-acid (MNXM162248; biggM:HC02201), C23H27Cl2N3O9S, charge 0, SMILES C=C(CC)C(=O)C1=C(Cl)C(Cl)=C(OCC(=O)SC[C@H](NC(=O)CC[C@H](N)C(=O)O)C(=O)NCC(=O)O)C=C1
- estrone 3-sulfate (MNXM727399; chebi:60050), C18H21O5S, charge -1, SMILES C[C@]12CC[C@@H]3C4=C(C=C(OS(=O)(=O)[O-])C=C4)CC[C@H]3[C@@H]1CCC2=O

The same reaction in each source database:
- BiGG: Bicarbonate [extracellular] + Estrone 3-sulfate [cytosol] + S-glutathionyl-ethacrynic-acid [extracellular] = Bicarbonate [cytosol] + Estrone 3-sulfate [extracellular] + S-glutathionyl-ethacrynic-acid [cytosol]

Names: Resistance-Nodulation-Cell Division (RND)
EC numbers: 2.A.60.1.5
Source identifiers: BiGG r2226
MetaNetX MNXR106123
